DROSHA: innate immunity interactions
Curated in InnateDB. Organism: Homo sapiens.

- BMI1 physically associates with DROSHA (physical association). coimmunoprecipitation, epithelial cell, prostate gland, PMID 24457600
- TNFRSF10B (TRAIL-R2) physically associates with Drosha (physical association). coimmunoprecipitation, epithelial cell, carcinoma cell line, PMID 24120475
- TNFRSF10B (TRAIL-R2) physically associates with microprocessor complex (DROSHA, DGCR8) and accessory proteins DDX5, ILF2, ILF3, and hnRNPA1 (complex assembly). coimmunoprecipitation, epithelial cell, carcinoma cell, PMID 24120475
- TNFRSF10B (TRAIL-R2) physically associates with microprocessor complex (DROSHA, DGCR8) and accessory proteins DDX5, ILF2, ILF3, and hnRNPA1 (complex assembly). confocal microscopy, epithelial cell, carcinoma cell line, PMID 24120475